Caption: Schematic representation of the interaction between Sildenafil, Leucine, PDE2, and PDE3. Increasing concentrations of sildenafil cause an increase in intracellular cGMP due to eNOS/NO activation and PDE5 inhibition, which is accompanied by a biphasic response in cAMP (lower right corner). This biphasic response in cAMP is mediated by the interaction of cGMP with PDE2 and PDE3. While PDE3 is inhibited by moderate increases in cGMP and consequently cAMP concentrations rise due to reduced hydrolysis, higher levels of cGMP activate PDE2 and, therefore, decrease cAMP. These changes in cAMP are reflected in downstream events such as AMPK activation, which is most likely mediated over the cAMP-EPAC-CamKKβ signaling pathway.
Paper: Biphasic Effect of Sildenafil on Energy Sensing is Mediated by Phosphodiesterases 2 and 3 in Adipocytes and Hepatocytes. Jheelam Banerjee, et al. Int J Mol Sci. 2019 Jun;20(12):2992. PMC6627652, F7
Pathway figure: The interaction between Sildenafil, Leucine, PDE2, and PDE3
